Relations of Homo sapiens RP1 in Comparative Toxicogenomics Database, through Pathway Commons
This database curates links between chemicals and genes. Its gene-to-gene pairs are inferred by rule, often only because both genes are linked to the same chemical, so the cited papers may not show a direct effect.

RP1 is affected by 2,2',4,4'-Tetrabromodiphenyl ether [PMID 31675489]; 2,4,6-tribromophenol [PMID 31675489]; 2,4-dibromophenyl 2,4,6-tribromophenyl ether [PMID 31675489]; 3,3',5,5'-tetrabromobisphenol A [PMID 31675489]; Arsenic [PMID 35994080]; CGP 52608 [PMID 28238834]; aflatoxin B1 [PMID 27153756]; aristolochic acid A [PMID 33212167]; benzo[a]pyrene [PMID 27901495]; bisphenol A [PMID 31601247, 31675489]; copper(II) sulfate [PMID 19549813]; decabromodiphenyl ether [PMID 31675489]; fulvestrant [PMID 31601247]; paracetamol [PMID 26690555]; valproic acid [PMID 29154799].
RP1 is in a complex with RORA.